DHX9: innate immunity interactions
Curated in InnateDB. Organism: Homo sapiens.

- EEB physically associates with DHX9 (physical association). anti bait coimmunoprecipitation, epithelial cell, prostate gland, PMID 24457600
- GRK5 physically associates with DHX9 (physical association). pull down, epithelial cell, breast adenocarcinoma cell line, PMID 22952844
- NFAT5 forms a complex with DHX9, PARP1, EFTUD2, DDX21, HNRNPF, HNRNPM, DDX17, HSPA8, PRKDC, HSP90AB1, SNRNP200, XRCC5, HNRNPK, HNRNPU (complex assembly). anti tag coimmunoprecipitation, epithelial cell, embryonic kidney cell line, PMID 17148781
- NFAT5 forms a complex with PRKDC, DHX9, DDX21, XRCC5, HNRNPM, HSPA8, HNRNPK, HNRNPF, and HSP90AB1 (complex assembly). anti tag coimmunoprecipitation, epithelial cell, embryonic kidney cell line, PMID 17148781
- RNF2 (RING1B) physically associates with DHX9 (physical association). anti bait coimmunoprecipitation, epithelial cell, prostate gland, PMID 24457600